N-(3-(aminosulfonyl)-4-chloro-2-hydroxyphenyl)-N'-(2,3-dichlorophenyl)urea
Homo sapiens, Comparative Toxicogenomics Database, MeSH C469668

Interactions in context:
- N-(3-(aminosulfonyl)-4-chloro-2-hydroxyphenyl)-N'-(2,3-dichlorophenyl)urea binds to and results in decreased activity of CXCR2 protein (PMID 12444152)
